Organism: Gemmatimonas aurantiaca (strain DSM 14586 / JCM 11422 / NBRC 100505 / T-27)

Sub-pathway: 4-methyl-5-(2-phosphoethyl)-thiazole from 5-(2-hydroxyethyl)-4-methylthiazole
Step 1 of 1: Hydroxyethylthiazole kinase, gene thiM (GAU_3710), UniProt C1AE25, EC 2.7.1.50
  5-(2-hydroxyethyl)-4-methylthiazole + ATP = 4-methyl-5-(2-phosphooxyethyl)-thiazole + ADP + H(+) [RHEA:24212]
  Cofactors: Mg(2+)
  Function: Catalyzes the phosphorylation of the hydroxyl group of 4-methyl-5-beta-hydroxyethylthiazole (THZ).
  Evidence for the pathway: by sequence model

Pathway: thiamine diphosphate biosynthesis (cofactor biosynthesis) in Gemmatimonas aurantiaca (strain DSM 14586 / JCM 11422 / NBRC 100505 / T-27).
